Organism: Homo sapiens

Regulation collected from pathway and interaction resources:
Signalling regulators without a cited paper, each acts on [this gene product]: CHEK1 [HPRD, PhosphoSite, iPTMnet, phosphoELM]
hsa-miR-7-5p targets the mRNA of [this gene product] [miRTarBase; PMID 35012554]
Phosphorylation at Ser189 by CHEK1 [HPRD, PhosphoSite, phosphoELM]
Binding partners, no direction known: APP [HINT, InnateDB; PMID 21244100, 21832049]; OSBPL9 [HINT, IntAct; PMID 19615732, 20599956, 22906437, 35271311]

Intercellular roles and location: intracellular

Target: OSBPL11
Identifier: Q9BXB4
Protein name: Oxysterol-binding protein-related protein 11